Curated chemical-gene interactions, Comparative Toxicogenomics Database
Organism: Rattus norvegicus

The compound results in decreased expression of mRNA:
- Fos (PMID 17950587)

The compound results in decreased phosphorylation of protein:
- Jun (PMID 17950587)

Interactions in context:
- the compound results in decreased phosphorylation of and results in decreased activity of MAPK1 protein (PMID 17950587)
- the compound results in decreased phosphorylation of and results in decreased activity of MAPK3 protein (PMID 17950587)

Compound: thunberginol A (MeSH C079055)
